Organism: Pasteurellales
Source: RegPrecise 3
Regulator type: Transcription factor
Regulation mode: activator
Genomes: Haemophilus influenzae Rd KW20 (4 genes); Mannheimia succiniciproducens MBEL55E (7 genes); Actinobacillus succinogenes 130Z (6 genes); Aggregatibacter aphrophilus NJ8700 (5 genes)
Most common sites: ATTCTAAAGTTACTTCATATT, AATATGAAGTAACTTTAGAAT, ACCCTGAAGTTACTTCATAGT, ACTATGAAGTAACTTCAGGGT, ACCCTGAAGTTACTTCATATT, AATATGAAGTAACTTCAGGGT

Regulated gene orthologs, most conserved first:
- nikK (Additional periplasmic component NikK of nickel ECF transporter): 3 of 4 genomes (HI1624, Asuc_0797, NT05HA_1176)
- nikL (Additional component NikL of nickel ECF transporter): 3 of 4 genomes (HI1622, Asuc_0796, NT05HA_1175)
- nikM (Substrate-specific component NikM of nickel ECF transporter): 3 of 4 genomes (HI1621, Asuc_0795, NT05HA_1174)
- nimR (Nickel-responsive transcriptional regulator, MerR family): 3 of 4 genomes (HI1623, MS0468, Asuc_0798)
- nikQ (Transmembrane component NikQ of energizing module of nickel ECF transporter): 2 of 4 genomes (Asuc_0794, NT05HA_1173)
- nikO (ATPase component NikO of energizing module of nickel ECF transporter): 2 of 4 genomes (Asuc_0793, NT05HA_1172)
- smtA (ubiE/COQ5 methyltransferase): 1 of 4 genomes (MS0467)
- nikA (Nickel ABC transporter, periplasmic nickel-binding protein NikA (TC 3.A.1.5.3)): 1 of 4 genomes (MS0466)
- nikB (Nickel transport system permease protein NikB (TC 3.A.1.5.3)): 1 of 4 genomes (MS0465)
- nikC (Nickel transport system permease protein NikC (TC 3.A.1.5.3)): 1 of 4 genomes (MS0464)
- nikD (Nickel transport ATP-binding protein NikD (TC 3.A.1.5.3)): 1 of 4 genomes (MS0463)
- nikE (Nickel transport ATP-binding protein NikE (TC 3.A.1.5.3)): 1 of 4 genomes (MS0462)

Regulog: NimR - Pasteurellales
Biological process: Nickel homeostasis
Effector: Nickel ion, (Ni2+)
Regulator family: MerR
